Organism: Homo sapiens

Regulation collected from pathway and interaction resources:
- ARNT+HIF1A complex acts on [this gene product] [SPIKE; PMID 12084725]
- GHRL (Appetite-regulating hormone) inhibits [this gene product] [HPRD, Wang; PMID 11196643]
- PRKAA2 (5'-AMP-activated protein kinase catalytic subunit alpha-2) acts on [this gene product] [HPRD, PhosphoPoint; PMID 11797013]
- Signalling regulators without a cited paper, each activates [this gene product]: ARNT, GNRH2, HIF1A [Wang]
- Signalling regulators without a cited paper, each inhibits [this gene product]: JAK1, JAKMIP1, PNPLA2, PTPN1, SOCS3, STAT3 [Wang]
- CEBPA (CCAAT/enhancer-binding protein alpha) induces transcription of [this gene product] [ARACNe-GTEx, ExTRI, NTNU.Curated, PAZAR, RegNetwork, TRED, TRRUST, DoRothEA confidence A; PMID 11340085, 12049196, 12861022, 16461934, 21304902, 21983012, 23544093, 8570651, 8633022, 9030601, 9790921]
- SP1 (Transcription factor Sp1) induces transcription of [this gene product] [DoRothEA-A, ExTRI, PAZAR, TRRUST, DoRothEA confidence A; PMID 10428494, 11162472, 12760745, 16011026, 16931573, 17496155, 18559540, 19408304, 23254958]
- PPARG (Peroxisome proliferator-activated receptor gamma) induces transcription of [this gene product] [ExTRI, GEREDB, NTNU.Curated; PMID 15764598, 19689798, 19954946, 20473515, 23254958, 9030601]
- HIF1A (Hypoxia-inducible factor 1-alpha) induces transcription of [this gene product] [ExTRI, NTNU.Curated, PAZAR, RegNetwork, TFe, TRED, TRRUST, DoRothEA confidence A; PMID 12215445, 17255327, 17653093, 18559540, 19080496]
- CEBPB (CCAAT/enhancer-binding protein beta) induces transcription of [this gene product] [ExTRI, GEREDB, JASPAR, NTNU.Curated, RegNetwork, TRED, DoRothEA confidence C; PMID 11259597, 12524424, 19056928, 19633359]
- CEBPG (CCAAT/enhancer-binding protein gamma) induces transcription of [this gene product] [ExTRI, NTNU.Curated; PMID 12524424, 16011026, 8570651, 9790921]
- CREB1 (Cyclic AMP-responsive element-binding protein 1) induces transcription of [this gene product] [ExTRI, GEREDB, NTNU.Curated; PMID 18787032, 20484458, 23056265]
- STAT3 (Signal transducer and activator of transcription 3) induces transcription of [this gene product] [ExTRI, NTNU.Curated, TRRUST, DoRothEA confidence D; PMID 18242580, 19492417, 23963458]
- PPARA (Peroxisome proliferator-activated receptor alpha) represses transcription of [this gene product] [ExTRI, NTNU.Curated; PMID 15764598, 21598253]
- CEBPD (CCAAT/enhancer-binding protein delta) induces transcription of [this gene product] [JASPAR, NTNU.Curated, RegNetwork, TRED, DoRothEA confidence C; PMID 12524424]
- CTNNB1 (Catenin beta-1) induces transcription of [this gene product] [TFactS; PMID 12861022]
- ESR1 (Estrogen receptor) induces transcription of [this gene product] [ExTRI, NTNU.Curated, PAZAR, DoRothEA confidence D; PMID 20237333]
- FOSL2 (Fos-related antigen 2) induces transcription of [this gene product] [ExTRI, NTNU.Curated; PMID 22326952]
- IKZF1 (DNA-binding protein Ikaros) induces transcription of [this gene product] [ExTRI, NTNU.Curated; PMID 12799380]
- KHDRBS1 (KH domain-containing, RNA-binding, signal transduction-associated protein 1) induces transcription of [this gene product] [TRRUST; PMID 21672929]
- PPARD (Peroxisome proliferator-activated receptor delta) represses transcription of [this gene product] [ExTRI, NTNU.Curated; PMID 21598253]
- SMAD3 (SMAD family member 3) induces transcription of [this gene product] [ExTRI, GEREDB, NTNU.Curated; PMID 12524424]
- SMAD4 (SMAD family member 4) induces transcription of [this gene product] [GEREDB, NTNU.Curated; PMID 12524424]
- SREBF1 (Sterol regulatory element-binding protein 1) induces transcription of [this gene product] [ExTRI, NTNU.Curated; PMID 9421459]
- TCF7L2 (Transcription factor 7-like 2) induces transcription of [this gene product] [NTNU.Curated; PMID 12861022]
- Binding partners, no direction known: [this gene product] [HINT, NetPath; PMID 36959263, 12226096, 9218470]; SIGLEC6 [HPRD, InnateDB; PMID 10428856]

Intercellular roles and location: ecm, extracellular, intracellular, ligand, secreted
SIGNOR pathways: [this gene product] Signaling
NetPath pathways: [this gene product]; Thyroid-stimulating hormone (TSH)
SignaLink pathways: JAK/STAT

Target: LEP
Identifier: P41159
Protein name: Leptin